Organism: Plasmodium falciparum 3D7
Source: Malaria Parasite Metabolic Pathways (MPMP)

Proteins in the map:
- PF3D7_0102500: erythrocyte binding antigen-181
- PF3D7_0104200: StAR-related lipid transfer protein
- PF3D7_0109000: photosensitized INA-labeled protein PHIL1
- PF3D7_0113000: glutamic acid-rich protein
- PF3D7_0113900: Plasmodium exported protein (hyp8)
- PF3D7_0202500: early transcribed membrane protein 2
- PF3D7_0206800: merozoite surface protein 2
- PF3D7_0207600: serine repeat antigen 5
- PF3D7_0219200: 40S ribosomal protein S30
- PF3D7_0220100: DnaJ protein, putative
- PF3D7_0303000: N-ethylmaleimide-sensitive fusion protein
- PF3D7_0306300: glutaredoxin 1
- PF3D7_0307100: 40S ribosomal protein S12, putative
- PF3D7_0308200: T-complex protein 1 subunit eta
- PF3D7_0317000: proteasome subunit alpha type-3, putative
- PF3D7_0322000: peptidyl-prolyl cis-trans isomerase
- PF3D7_0401800: Plasmodium exported protein (PHISTb), unknown function
- PF3D7_0402000: Plasmodium exported protein (PHISTa), unknown function
- PF3D7_0403900: SET domain protein, putative
- PF3D7_0406200: parasitophorous vacuole membrane protein s16; sexual stage-specific protein s16
- PF3D7_0407900: AAA family ATPase, putative
- PF3D7_0413600: 26S protease regulatory subunit 6B, putative; 26S proteasome AAA-ATPase subunit RPT3
- PF3D7_0418200: eukaryotic translation initiation factor 3 subunit m, putative
- PF3D7_0419600: ran-specific GTPase-activating protein 1, putative
- PF3D7_0423700: early transcribed membrane protein 4
- PF3D7_0501100: co-chaperone j domain protein jdp
- PF3D7_0503400: actin-depolymerizing factor 1
- PF3D7_0505800: small ubiquitin-related modifier
- PF3D7_0508000: 6-cysteine protein
- PF3D7_0511000: translationally-controlled tumor protein homolog
- PF3D7_0511800: inositol-3-phosphate synthase
- PF3D7_0520500: phosphomethylpyrimidine kinase, putative
- PF3D7_0532600: Plasmodium exported protein, unknown function
- PF3D7_0604800: RAP protein, putative
- PF3D7_0605900: elongation of fatty acids protein, putative
- PF3D7_0608500: proteasome subunit alpha type-2, putative
- PF3D7_0608800: ornithine aminotransferase
- PF3D7_0610100: pre-mRNA-splicing factor SLU7, putative
- PF3D7_0611700: 60S ribosomal protein L39
- PF3D7_0612600: cytoplasmic tRNA 2-thiolation protein 1, putative
- PF3D7_0612700: 6-cysteine protein p12
- PF3D7_0613400: 50s ribosomal protein l18, apicoplast, putative
- PF3D7_0614200: cytosolic Fe-S cluster assembly factor NAR1, putative
- PF3D7_0619400: cell division cycle protein 48 homologue, putative
- PF3D7_0621800: nascent polypeptide-associated complex subunit alpha, putative
- PF3D7_0624000: hexokinase
- PF3D7_0626800: pyruvate kinase
- PF3D7_0627500: protein DJ-1
- PF3D7_0701900: Plasmodium exported protein, unknown function
- PF3D7_0705700: 40S ribosomal protein S29, putative
- PF3D7_0708400: heat shock protein 90
- PF3D7_0716800: eukaryotic translation initiation factor 3 subunit I, putative
- PF3D7_0717400: queuine tRNA-ribosyltransferase, putative
- PF3D7_0722400: OBG-like ATPase 1, putative
- PF3D7_0726200: serine/threonine protein kinase, FIKK family
- PF3D7_0727400: proteasome subunit alpha type-5, putative
- PF3D7_0802200: 1-cys peroxiredoxin
- PF3D7_0804000: cactin homolog, putative
- PF3D7_0806600: kinesin-like protein, putative
- PF3D7_0813700: ABC transporter F family member 1, putative, ABCF1
- PF3D7_0814200: DNA/RNA-binding protein Alba 1
- PF3D7_0814900: superoxide dismutase [Fe]
- PF3D7_0815600: eukaryotic translation initiation factor 3 subunit G, putative
- PF3D7_0816600: chaperone protein ClpB1
- PF3D7_0817100: tRNA modification GTPase, putative
- PF3D7_0817700: rhoptry neck protein 5
- PF3D7_0818200: 14-3-3 protein
- PF3D7_0818900: PfHsp70-1
- PF3D7_0826700: receptor for activated c kinase
- PF3D7_0827500: ribosomal protein l21, apicoplast, putative
- PF3D7_0827900: protein disulfide isomerase
- PF3D7_0828800: GPI-anchored micronemal antigen
- PF3D7_0831400: Plasmodium exported protein, unknown function
- PF3D7_0903700: alpha tubulin 1
- PF3D7_0904400: signal peptidase complex subunit 3, putative
- PF3D7_0904700: bacterial histone-like protein
- PF3D7_0911700: GTP-binding protein, putative
- PF3D7_0913200: elongation factor 1-beta
- PF3D7_0914700: apicomplexan amino acid transporter apiat2, putative
- PF3D7_0917900: PfHsp70-2
- PF3D7_0918000: glideosome-associated protein 50 secreted acid phosphatase
- PF3D7_0919400: protein disulfide-isomerase pdi-trans
- PF3D7_0922200: S-adenosylmethionine synthetase
- PF3D7_0922500: phosphoglycerate kinase
- PF3D7_0924000: patatin-like phospholipase, putative
- PF3D7_0926000: protein kinase, putative
- PF3D7_0929400: high molecular weight rhoptry protein 2
- PF3D7_0930300: merozoite surface protein 1
- PF3D7_0931800: proteasome subunit beta type-6, putative
- PF3D7_0932200: profilin
- PF3D7_0934800: cAMP-dependent protein kinase catalytic subunit
- PF3D7_0935800: cytoadherence linked asexual protein 9
- PF3D7_1003600: inner membrane complex protein 1c, putative
- PF3D7_1008700: tubulin beta chain
- PF3D7_1010200: DNA2/NAM7 helicase, putative
- PF3D7_1011400: proteasome subunit beta type-5
- PF3D7_1012400: hypoxanthine-guanine phosphoribosyltransferase
- PF3D7_1015600: heat shock protein 60
- PF3D7_1015800: ribonucleoside-diphosphate reductase small chain, putative
- PF3D7_1015900: enolase
- PF3D7_1016700: Plasmodium exported protein (PHISTc), unknown function
- PF3D7_1017100: rhoptry neck protein 12
- PF3D7_1019800: tRNA methyltransferase, putative
- PF3D7_1021400: endomembrane protein 70, putative
- PF3D7_1024600: RAP protein, putative
- PF3D7_1026800: 40S ribosomal protein S2
- PF3D7_1027300: peroxiredoxin merozoite capping protein 1
- PF3D7_1029600: adenosine deaminase
- PF3D7_1033400: haloacid dehalogenase-like hydrolase
- PF3D7_1035300: glutamate-rich protein GLURP
- PF3D7_1035400: merozoite surface protein 3
- PF3D7_1035500: merozoite surface protein 6
- PF3D7_1035700: duffy binding-like merozoite surface protein
- PF3D7_1036000: merozoite surface protein 11
- PF3D7_1037500: dynamin-like protein
- PF3D7_1102600: gametocyte exported protein 14 Plasmodium exported protein, unknown function
- PF3D7_1103100: 60S acidic ribosomal protein P1, putative
- PF3D7_1108600: endoplasmic reticulum-resident calcium binding protein
- PF3D7_1110700: actin-like protein, putative
- PF3D7_1113700: glyoxalase I
- PF3D7_1115300: falcipain 2' cysteine proteinase falcipain 2b
- PF3D7_1115600: peptidyl-prolyl cis-trans isomerase
- PF3D7_1115700: cysteine proteinase falcipain 2a falcipain 2
- PF3D7_1117700: GTP-binding nuclear protein RAN/TC4
- PF3D7_1120100: phosphoglycerate mutase, putative
- PF3D7_1121600: parasitophorous vacuole membrane antigen QF 116 exported protein 1 circumsporozoite-related antigen
- PF3D7_1123900: 13 kda ribonucleoprotein-associated protein, putative
- PF3D7_1124600: ethanolamine kinase
- PF3D7_1125300: DNA-directed RNA polymerase
- PF3D7_1125800: kelch domain-containing protein, putative
- PF3D7_1126300: DnaJ protein, putative
- PF3D7_1127100: deoxyuridine 5'-triphosphate nucleotidohydrolase dUTP pyrophosphatase
- PF3D7_1127600: CRAL/TRIO domain-containing protein, putative
- PF3D7_1130100: 60S ribosomal protein L38
- PF3D7_1130200: 60S ribosomal protein P0
- PF3D7_1132200: T-complex protein 1 subunit alpha
- PF3D7_1132800: aquaglyceroporin
- PF3D7_1134000: PfHsp70-3
- PF3D7_1134100: protein disulfide isomerase, putative
- PF3D7_1142500: 60S ribosomal protein L28
- PF3D7_1143200: DnaJ protein, putative
- PF3D7_1144300: 60S ribosomal protein L41
- PF3D7_1145100: coatomer subunit gamma, putative
- PF3D7_1145400: dynamin-like protein
- PF3D7_1149400: Plasmodium exported protein, unknown function
- PF3D7_1200600: erythrocyte membrane protein 1, PfEMP1
- PF3D7_1200900: Plasmodium exported protein (PHISTc), unknown function
- PF3D7_1203700: nucleosome assembly protein
- PF3D7_1204300: eukaryotic translation initiation factor 5A
- PF3D7_1205200: morn1-associated had phosphatase, putative
- PF3D7_1206600: DNA-directed RNA polymerase III subunit RPC2, putative
- PF3D7_1212000: glutathione peroxidase-like thioredoxin peroxidase
- PF3D7_1214300: geranylgeranyl transferase type-2 subunit beta, putative
- PF3D7_1222300: endoplasmin, putative
- PF3D7_1223100: cAMP-dependent protein kinase regulatory subunit
- PF3D7_1224500: histone chaperone ASF1
- PF3D7_1226300: haloacid dehalogenase-like hydrolase, putative
- PF3D7_1226600: proliferating cell nuclear antigen 2
- PF3D7_1228600: merozoite surface protein 9
- PF3D7_1235200: V-type K+-independent H+-translocating inorganic pyrophosphatase, VP2
- PF3D7_1236700: S-adenosyl-methyltransferase, putative
- PF3D7_1240100: early transcribed membrane protein 12
- PF3D7_1242200: queuine tRNA-ribosyltransferase, putative
- PF3D7_1244600: ADP-ribosylation factor GTPase-activating protein 1, arfgap1
- PF3D7_1246200: actin I
- PF3D7_1247800: dipeptidyl aminopeptidase 2
- PF3D7_1251200: coronin
- PF3D7_1252100: rhoptry neck protein 3
- PF3D7_1252200: chitinase
- PF3D7_1302100: gamete antigen 27/25
- PF3D7_1308300: 40S ribosomal protein S27
- PF3D7_1310700: PhIL1-interacting protein PhIP
- PF3D7_1311800: M1-family alanyl aminopeptidase
- PF3D7_1311900: V-type proton ATPase catalytic subunit A
- PF3D7_1312600: 2-oxoisovalerate dehydrogenase subunit alpha, mitochondrial, putative
- PF3D7_1317800: 40S ribosomal protein S19
- PF3D7_1323700: glideosome associated protein with multiple membrane spans 1
- PF3D7_1324900: L-lactate dehydrogenase
- PF3D7_1332800: eukaryotic translation initiation factor 6, putative
- PF3D7_1334800: MSP7-like protein
- PF3D7_1335100: merozoite surface protein 7
- PF3D7_1341200: 60S ribosomal protein L18, putative
- PF3D7_1342000: 40S ribosomal protein S6
- PF3D7_1343000: phosphoethanolamine N-methyltransferase
- PF3D7_1343200: tRNA guanosine-2'-O-methyltransferase, putative
- PF3D7_1344200: PfHsp70-y
- PF3D7_1345600: inner membrane complex protein
- PF3D7_1347500: DNA/RNA-binding protein Alba 4
- PF3D7_1352500: thioredoxin-related protein, putative
- PF3D7_1353800: proteasome subunit alpha type-4, putative
- PF3D7_1353900: proteasome subunit alpha type-7, putative
- PF3D7_1357000: elongation factor 1-alpha
- PF3D7_1357200: glutamate--tRNA ligase
- PF3D7_1357800: T-complex protein 1 subunit delta, tcp-1-delta
- PF3D7_1357900: pyrroline-5-carboxylate reductase, putative
- PF3D7_1360800: falcilysin
- PF3D7_1361900: proliferating cell nuclear antigen 1
- PF3D7_1364100: 6-cysteine protein p92
- PF3D7_1367000: suppressor of kinetochore protein 1, putative
- PF3D7_1403900: serine/threonine protein phosphatase cpped1
- PF3D7_1404600: Adenylyl cyclase Aca
- PF3D7_1405600: ribonucleoside-diphosphate reductase small chain, putative
- PF3D7_1406800: glideosome associated protein with multiple membrane spans 3
- PF3D7_1407800: plasmepsin IV
- PF3D7_1407900: plasmepsin I
- PF3D7_1408000: plasmepsin II
- PF3D7_1408100: plasmepsin III histo-aspartic protease
- PF3D7_1410400: rhoptry-associated protein 1
- PF3D7_1416100: protein SEY1, putative
- PF3D7_1419300: glutathione S-transferase
- PF3D7_1428300: proliferation-associated protein 2g4, putative
- PF3D7_1429700: ribosomal protein L15, mitochondrial, putative
- PF3D7_1434300: Hsp70/Hsp90 organizing protein
- PF3D7_1434800: mitochondrial acidic protein MAM33, putative
- PF3D7_1437200: ribonucleoside-diphosphate reductase large subunit, putative
- PF3D7_1437900: HSP40, subfamily A
- PF3D7_1438900: thioredoxin peroxidase 1
- PF3D7_1439000: copper transporter, CTR1
- PF3D7_1439800: vesicle-associated membrane protein, putative
- PF3D7_1439900: triosephosphate isomerase
- PF3D7_1444300: 1-acyl-sn-glycerol-3-phosphate acyltransferase, putative
- PF3D7_1444500: eukaryotic initiation factor 2alpha kinase 1
- PF3D7_1444800: fructose-bisphosphate aldolase
- PF3D7_1451100: elongation factor 2
- PF3D7_1452000: rhoptry neck protein 2
- PF3D7_1456800: V-type H(+)-translocating pyrophosphatase, putative, VP1
- PF3D7_1460300: 60S ribosomal protein L29, putative
- PF3D7_1462800: glyceraldehyde-3-phosphate dehydrogenase
- PF3D7_1467500: DNA/RNA-binding protein KIN17, putative
- PF3D7_1471100: exported protein 2
- PF3D7_1471300: ckk domain-containing protein, putative
- PF3D7_1472400: M1-family alanyl aminopeptidase, putative
- PF3D7_1474800: proteasome subunit alpha type-1, putative
- PF3D7_1476300: Plasmodium exported protein (PHISTb), unknown function

This is the pathway Transcripts translationally regulated in asexual blood stages

Category: Genetic Information Processing > Translation
